EC 3.4.21.41: complement subcomponent C1r (BRENDA) (part 1 of 2)
Reaction: Selective cleavage of Lys(or Arg)-/-Ile bond in complement subcomponent C1s to form C_overbar_1s_ (EC 3.4.21.42)
Class: Hydrolases > Acting on peptide bonds (peptidases) > Serine endopeptidases
Synonyms: activated complement C1r, complement C1r, activated, C1rbar-esterase, complement protease C1r, C1r, CUB, Xld, xolloid, C1r serine protease, serine protease C1r, C1r protease, complement subcomponent 1r, proteases C1r, complement C1r subcomponent-like protein, C1r-LP, multiprotein complex C1

Busby, T.F.; Ingham, K.C. Calcium-sensitive thermal transitions and domain structure of human complement subcomponent C1r (1987), Biochemistry, 26, 5564-5571.
Organisms: Homo sapiens
Substrates and products: N-benzyloxycarbonyl-Gly-Arg thiobenzyl ester + H2O -> ?
Thermal stability: high temperature transition occurs at 53°C, the low-temperature transition varies between 26°C at low ionic strength and 40°C in the presence of 0.5 M NaCl

Journet, A.; Tosi, M. Cloning and sequencing of full-length cDNA encoding the precursor of human complement component C1r (1986), Biochem. J., 240, 783-787.
Organisms: Homo sapiens
Source tissue: liver

Thielens, N.M.; Illy, C.; Bally, I.M.; Arlaud, G.J. Activation of human complement serine-proteinase C1r is down-regulated by a Ca(2+)-dependent intramolecular control that is released in the C1 complex through a signal transmitted by C1q (1994), Biochem. J., 301, 509-516.
Organisms: Homo sapiens
Post-translational modification: proteolytic modification (activation of C1r involves cleavage of a single peptide bond which converts the proenzyme into active enzyme. Activation of the serine-proteinase domain of C1r is controlled by a Ca2+-dependent intramolecular mechanism involving the Ca2+-binding alpha-region. This control is released in C1 by a signal originating in C1q and transmitted through the C1q/C1r interface)

Loos, M.; Clas, F.; Heinz, H.P. C1rbar-esterase (1984), Methods Enzym. Anal. , 3rd Ed. (Bergmeyer, H. U. , ed. ), 5, 514-527.
Organisms: Homo sapiens
Natural substrates and products: complement component C1s -> ?
Substrates and products: complement component C1s + H2O -> complement component C1sbar; N-acetyl-Gly-Lys methyl ester + H2O -> N-acetyl-Gly-Lys + methanol
Inhibitors (-): 4-Nitrophenyl-4-guanidinobenzoate; diisopropyl fluorophosphate; polyanethol sulfonate
Source tissue: serum
Post-translational modification: proteolytic modification

Illy, C.; Thielens, N.M.; Arlaud, G.J. Chemical characterization and location of ionic interactions involved in the assembly of the C1 complex of human complement (1993), J. Protein Chem., 12, 771-781.
Organisms: Homo sapiens
Natural substrates and products: complement component C1s -> ? (binding of C1 to activator is mediated by C1q and triggers activation of proenzyme C1r into an active protease C1rbar, which in turn activates C1s, thereby initiating the classical pathway of complement)
Post-translational modification: proteolytic modification (binding of C1 to activator is mediated by C1q and triggers activation of proenzyme C1r into an active protease C1rbar)
Subunits: the C1 complex comprises two loosely interacting subunits, C1q and the Ca2+-dependent C1s-C1r-C1r-C1s tetramer. Binding of C1 to activator is mediated by C1q and triggers activation of proenzyme C1r into an active protease C1rbar, which in turn activates C1s, thereby initiating the classical pathway of complement

Gal, P.; Zavodzky, P. Structure and function of the serine-protease subcomponents of C1: protein engineering studies (1998), Immunobiology, 199, 317-326.
Organisms: Homo sapiens
Post-translational modification: side-chain modification (the zymogen C1r is a glycoprotein)
Variants: R463X (construction of a stable zymogen by mutating the Arg463Ile bond shows that one active C1r in the C1 complex is sufficient for the full activity of the entire complex)
Cloning: expression in insect cells

Andrews, J.M.; Baillie, R.D. The enzymatic nature of human c1r: a subcomponent of the first component of complement (1979), J. Immunol., 123, 1403-1408.
Organisms: Homo sapiens
Substrates and products: N-acetyl-Arg methyl ester + H2O -> N-acetyl-Arg + methanol; N-acetyl-Gly-Lys methyl ester + H2O -> N-acetyl-Gly-Lys + methanol; N-carbobenzoxy-Lys-p-nitrophenyl ester + H2O -> N-carbobenzoxy-Lys + 4-nitrophenyl; N-carbobenzoxy-Tyr-p-nitrophenyl ester + H2O -> N-carbobenzoxy-Tyr + 4-nitrophenol
Inhibitors (-): diisopropyl fluorophosphate; above 0.0005 mM C1rbar the enzyme aggregates with loss of activity; p-amidinophenylmethylsulfonyl fluoride; p-tosyl-Lys-chloromethyl ketone; phenylmethylsulfonyl fluoride
kcat: 12.5 s-1 for N-Acetyl-Gly-Lys methyl ester; 18.3 s-1 for N-acetyl-Arg methyl ester
Variants: R463X (the mutations Arg463Gln, Arg463Lys or Arg463Phe all stabilize the zymogen state)

Sim, R.B.; Porter, R.R.; Reid, K.B.M.; Gigli, I. The structure and enzymic activities of the C1r and C1s subcomponents of C1, the first component of human serum complement (1977), Biochem. J., 163, 219-227.
Organisms: Homo sapiens
Substrates and products: complement component C1s + H2O -> complement component C1sbar (C1rbar does not hydrolyze any amino acid ester tested nor any protein substrate except subcomponent C1s)
Source tissue: serum
Post-translational modification: side-chain modification (the A-chain contains 7.4% carbohydrate and the B-chain contains 12.4% carbohydrate)
Subunits: dimer (2 * 83000, SDS-PAGE of reduced protein, gel filtration in 6 M guanidinium hydrochloride)
Molecular weight: 16600 Da (gel filtration); 83000 Da (2 * 83000, SDS-PAGE of reduced protein, gel filtration in 6 M guanidinium hydrochloride)
Storage: 2°C, pH 5.3-7.3, in absence of Ca2+, 2 weeks, stable

Sim, R.; Arlaud, G.J.; Colomb, M.G. Kinetics of reaction of human C1bar-inhibitor with the human complement system proteases C1rbar and C1sbar (1980), Biochim. Biophys. Acta, 612, 433-449.
Organisms: Homo sapiens
Inhibitors (-): C1bar-inhibitor (Ca2+ decreases the rate at which C1rbar complexes with C1bar-inhibitor. C1rbar-(C1bar-inhibitor) interaction is accelerated by heparin. Flufenamic acid inhibits the action of the inhibitor)

Sim, R.B. The human complement system serine proteases C1bar and C1sbar and their proenzymes (1981), Methods Enzymol., 80, 26-42.
Organisms: Homo sapiens
Natural substrates and products: complement component C1s -> ? (activates the proenzyme form of C1s by limited proteolysis)
Substrates and products: acetyl-Arg methyl ester + H2O -> acetyl-Arg + methanol; complement component C1s + H2O -> complement component C1sbar (cleavage of a single Arg-Ile or Lys-Ile bond in C1s); N-acetyl-Gly-Lys methyl ester + H2O -> N-acetyl-Gly-Lys + methanol
Inhibitors (-): 4-Nitrophenyl-4-guanidinobenzoate; C1bar-inhibitor (irreversible); diisopropyl fluorophosphate; leupeptin (competitive); NaCl (above 200 mM)
KM: 20 mM for acetyl-Gly-Lys methyl ester
Post-translational modification: proteolytic modification (the proenzyme is C1r); proteolytic modification (activation of the proenzyme C1r can be mimicked under certain conditions by digestion of C1r with trypsin or plasmin); side-chain modification (C1rbar contains about 40 carbohydrate residues per molecule); side-chain modification (the zymogen C1r is a glycoprotein)
Subunits: dimer (2 * 85000, the C1rbar subunits consist of one polypeptide chain of 56000 Da, A-chain, that is disulfide-linked to a 27000 Da B-chain, SDS-PAGE); on activation the single polypeptide chain of C1r is cleaved probably at a single position, the C1rbar subunits consist of 1 polypeptide chain of 56000 Da, A-chain, that is disulfide-linked to a 27000 Da B-chain
Molecular weight: 85000 Da (2 * 85000, the C1rbar subunits consist of one polypeptide chain of 56000 Da, A-chain, that is disulfide-linked to a 27000 Da B-chain, SDS-PAGE)
pH optimum: 7.5-8.5

Nilsson, T.; Wiman, B. Kinetics of the reaction between human C1-esterase inhibitor and C1r or C1s (1983), Eur. J. Biochem., 129, 663-667.
Organisms: Homo sapiens
Inhibitors (-): C1bar-inhibitor kinetics of the reaction between inhibitor and enzyme

Arlaud, G.J.; Villiers, C.L.; Chesne, S.; Colomb, M.G. Purified proenzyme C1r. Some characteristics of its activation and subsequent proteolytic cleavage (1980), Biochim. Biophys. Acta, 616, 116-129.
Organisms: Homo sapiens
Source tissue: plasma
Stability: after reduction and alkylation C1rbar undergoes proteolytic cleavage which lead to the successive removal of two fragments of 35000 Da and of 7000-10000 Da, leaving a divalent molecule of reduced size. The product C1rbar II retains the original antigenic properties of C1rbar and a functional active site, but loses the capacity to bind C1s
Purification: proenzyme C1r

Thielens, N.M.; Aude, C.A.; Lacroix, M.B.; Gagnon, J.; Arlaud, G.J. Ca2+ binding properties and Ca2+-dependent interactions of the isolated NH2-terminal alpha fragments of human complement proteases C1rbar and C1sbar (1990), J. Biol. Chem., 265, 14469-14475.
Organisms: Homo sapiens
Metals and ions: Ca2+ the NH2-terminal alpha fragment of the enzyme contains one high affinity Ca2+ binding site

Katz, Y.; Guterman, M.; Lahat, E. Regulation of synthesis of complement proteins in HEp2 cells (1993), Clin. Immunol. Immunopathol., 67, 117-123.
Organisms: Homo sapiens
Natural substrates and products: complement component C1s -> ? (regulation of the synthesis)
Source tissue: Hep-G2 cell (nasopharyngeal carcinoma cells)
Post-translational modification: side-chain modification (in the case of the recombinant proteins the incompletely processed N-linked carbohydrate chains lack at least the terminal sialic acid residues)
Cloning: expression in insect Sf9,High5 cells

Zavodszky, P.; Gal, P.; Cseh, S.; Schumaker, V.N. Protein engineering studies on C1r and C1s (1993), Behring Inst. Mitt., 93, 103-114.
Organisms: Homo sapiens
Post-translational modification: side-chain modification (postranslational modification of C1r by beta-hydroxylation of specific Asp and Asn residues, 10% of the recombinant C1r is hydroxylated)
Variants: by the point mutation of C1r - Arg-Phe - of the natural cleavage site Arg-Ile - the zymogen is stabilized, while the biological activity is not affected

Gulati, P.; Lemercier, C.; Guc, D.; Lappin, D.; Whaley, K. Regulation of the synthesis of C1 subcomponents and C1-inhibitor (1993), Behring Inst. Mitt., 93, 196-203.
Organisms: Homo sapiens
Source tissue: chondrocyte; fibroblast; Hep-G2 cell (nasopharyngeal carcinoma cells); monocyte; umbilical vein endothelium

Arlaud, G.J.; Thielens, N.M. Human complement serine proteases C1r and C1s and their proenzymes (1993), Methods Enzymol., 223, 61-82.
Organisms: Homo sapiens
Substrates and products: complement component C1s + H2O -> complement component C1sbar (cleavage of a single Arg-Ile bond in the sequence Lys-Gln-Arg-Ile-Ile-Gly); N-acetyl-Gly-Lys methyl ester + H2O -> N-acetyl-Gly-Lys + methanol; N-benzyloxycarbonyl-Gly-Arg thiobenzyl ester + H2O -> ?; N-carbobenzoxy-Lys-p-nitrophenyl ester + H2O -> N-carbobenzoxy-Lys + 4-nitrophenyl
Inhibitors (-): 4-Nitrophenyl-4-guanidinobenzoate; Ca2+ (reaction with C1s); diisopropyl fluorophosphate; leupeptin (competitive); high ionic strength inhibits; phenylmethylsulfonyl fluoride
Source tissue: serum
Post-translational modification: proteolytic modification (autolytic proteolysis involves cleavage of the Arg279-Gly280 bond in the sequence Asp-Ser-Arg-Gly-Trp-Lys)
Subunits: C1rbar and the proenzyme C1r are noncovalent dimers, the subunit of C1r has a MW of 53000-85000 Da, SDS-PAGE
Molecular weight: MW of C1r: 166000-188000 Da, gel filtration
pH optimum: 8
Thermal stability: high temperature transition occurs at 53°C, the low-temperature transition varies between 26°C at low ionic strength and 40°C in the presence of 0.5 M NaCl
Stability: C1rbar undergoes autolytic cleavage

Kam, C.M.; Oglesby, T.J.; Pangburn, M.K.; Volanakis, J.E.; Powers, J.C. Substituted isocoumarins as inhibitors of complement serine proteases (1992), J. Immunol., 149, 163-168.
Organisms: Homo sapiens
Inhibitors (-): 3-alkoxy-4-chloro-7-guanidinoisocoumarin; 4-chloro-3-(3-isothiureidopropoxy)isocoumarin; dichloroisocoumarin

Dobo, J.; Gal, P.; Szilagyi, K.; Cseh, S.; L๖rincz, Z.; Schumaker, V.N.; Zavodszky, P. One active C1r subunit is sufficient for the activity of the complement C1 complex: stabilization of C1r in the zymogen form by point mutations (1999), J. Immunol., 162, 1108-1112.
Organisms: Homo sapiens
Variants: R463X (the mutants of the proenzyme Arg463Lys,Ile464Phe have increased stability, they retain their ability to autoactivate and have wild-type like hemolytic activity)
Cloning: expression in insect cells

Budayova-Spano, M.; Lacroix, M.; Thielens, N.M.; Arlaud, G.J.; Fontecilla-Camps, J.C.; Gaboriaud, C. The crystal structure of the zymogen catalytic domain of complement protease C1r reveals that a disruptive mechanical stress is required to trigger activation of the C1 complex (2002), EMBO J., 21, 231-239.
Organisms: Homo sapiens
Protein: C1R (P00736)
Crystal structure: hanging drop vapour diffusion, crystal structure of a mutated proenzyme form of the catalytic domain of human C1r, and the serine protease domain solved and refined to 2.9 A resolution
Names used: complement protease C1r

Lacroix, M.; Ebel, C.; Kardos, J.; Dobo, J.; Gal, P.; Zavodszky, P.; Arlaud, G.J.; Thielens, N.M. Assembly and enzymatic properties of the catalytic domain of human complement protease C1r (2001), J. Biol. Chem., 276, 36233-36240.
Organisms: Homo sapiens
Substrates and products: acetyl-Gly-Lys-methyl ester + H2O -> ?; complement component C1s + H2O -> complement component C1sbar (C1R and its activated fragments all cleave C1s, in the order of increasing efficiency: C21r, CCP1/2-SP, CCP2-SP. CCP1 is not involved in C1s recognition)
KM: activated C1r and its wild-type CCP1/2-SP and CCP2-SP fragments all cleave acetyl-Gly-Lys-methyl ester with KM-values ranging from 1.3 mM to 2.1 mM
kcat: activated C1r and its wild-type CCP1/2-SP and CCP2-SP fragments all cleave acetyl-Gly-Lys-methyl ester with turnover numbers ranging from 8.2 s to 9.2 s
Post-translational modification: glycoprotein (carbohydrate content of C1r fragments)
Variants: R446Q (stabilized in the single-chain proenzyme form by mutation at the cleavage site, no esterolytic activity with acetyl-Gly-Lys-methyl ester); S637A (stabilized in the single-chain proenzyme form by mutation at the active site serine residue, no esterolytic activity with acetyl-Gly-Lys-methyl ester)
Subunits: dimer (CCP1 is essential to the assembly of the dimer, but formation of a stable dimer is not a prerequisite for self-activation)
Molecular weight: molecular weight of C1r fragments
Cloning: baculovirus-mediated expression is used to produce fragments containing the SP domain and either 2 CCP modules (CCP1/2-SP) or only the second CCP module (CCP2-SP). In each case the wild-type species and two mutants stabilized in the proenzyme form by mutations at the cleavage site (R446Q) or at the active site serine residue (S637A) are produced

Kardos, J.; Gal, P.; Szilagyi, L.; Thielens, N.M.; Szilagyi, K.; Lorincz, Z.; Kulcsar, P.; Graf, L.; Arlaud, G.J.; Zavodszky, P. The role of the individual domains in the structure and function of the catalytic region of a modular serine protease, C1r (2001), J. Immunol., 167, 5202-5208.
Organisms: Homo sapiens
Substrates and products: benzyloxycarbonyl-Gly-Arg-thiobenzyl ester + H2O -> ?; benzyloxycarbonyl-Lys-thiobenzyl ester + H2O -> benzyloxycarbonyl-Lys + phenylmethanethiol; complement component C1s + H2O -> complement component C1sbar; the ability of autoactivation of C1r and C1s cleavage activity is an inherent property of the SP domain
KM: KM-values of the C1r fragments with benzyloxycarbonyl-Lys-thiobenzyl ester or benzyloxycarbonyl-Gly-Arg-thiobenzyl ester as substrate
Variants: S654A (mutant without autoactivation)
Subunits: dimer (deletion of CCP1 domain from CCP1-CCP2-SP fragment results in the loss of the dimeric structure. Dimerization of C1r is not a prerequisite for autoactivation)
Molecular weight: molecular weight of the CCP1-CCP2-SP fragments
Thermal stability: melting transition of SP fragment is 47.5°C, melting point of the CCP2-SP fragment is 55.4°C, the CCP1-CCP2-SP fragment shows an unfolding transition at 57.5°C
Cloning: production of the CCP1-CCP2-SP, the CCP2-SP and the SP fragments in Escherichia coli

Budayova-Spano, M.; Grabarse, W.; Thielens, N.M.; Hillen, H.; Lacroix, M.; Schmidt, M.; Fontecilla-Camps, J.C.; Arlaud, G.J.; Gaboriaud, C. Monomeric structures of the zymogen and active catalytic domain of complement protease C1r: further insights into the C1 activation mechanism (2002), Structure, 10, 1509-1519.
Organisms: Homo sapiens
Protein: C1R (P00736)
Crystal structure: hanging drop vapour diffusion method, crystal structure of two fragments from the human C1r catalytic domain, each encompassing the second complement control protein CCP2 module and the SP domain. The wild-type species has an active structure, whereas the S637A mutant is a zymogen

Duncan, R.C.; Wijeyewickrema, L.C.; Pike, R.N. The initiating proteases of the complement system: controlling the cleavage (2008), Biochimie, 90, 387-395.
Organisms: Homo sapiens
Natural substrates and products: complement component C1s + H2O -> activated complement component C1s + ? (the enzyme is part of the Ca2+-dependent tetramer C1s-C1r-C1r-C1s, termed as C1 complex, which is associated with the recognition molecule C1q, autoactivation of C1r, which then activates proenzyme C1s through cleavage at an Arg-Ile bond in the serine domain, C1r is active in the classical pathway of the complement system)
Substrates and products: complement component C1s + H2O -> activated complement component C1s + ? (C1r cleaves proenzyme C1s at an Arg-Ile bond in the serine domain)
Metals and ions: Ca2+ (binding of four Ca2+ per enzyme dimer)
Inhibitors (-): C1-inhibitor (regulates the classical and the lectin complement pathway inhibiting complement components C1r and C1s, and MASP-2, factor XIa, Factor XIIa, and plasma kallikrein, mechanism, overview)
Post-translational modification: glycoprotein; proteolytic modification (autoactivation of C1r as part of the C1 complex)
Subunits: x * 88000, C1r zymogen, domain structure, overview; C1 complex structure
Molecular weight: 88000 Da (x * 88000, C1r zymogen, domain structure, overview)
Names used: C1r

Biro, A.; Rovo, Z.; Papp, D.; Cervenak, L.; Varga, L.; Fuest, G.; Thielens, N.M.; Arlaud, G.J.; Prohaszka, Z. Studies on the interactions between C-reactive protein and complement proteins (2007), Immunology, 121, 40-50.
Organisms: Homo sapiens
Natural substrates and products: complement component C1s + H2O -> activated complement component C1s + ? (the enzyme is part of the Ca2+-dependent tetramer C1s-C1r-C1r-C1s, termed as C1 complex, which is associated with the recognition molecule C1q, autoactivation of C1r, which then activates proenzyme C1s through cleavage at an Arg-Ile bond in the serine domain, C1r is active in the classical pathway of the complement system, interaction anaylsis of the C1 complex and regulatory proteins, overview)
Substrates and products: complement component C1s + H2O -> activated complement component C1s + ? (C1r cleaves proenzyme C1s at an Arg-Ile bond in the serine domain)
Activators (+): the recognition molecule C1q to the C1 complex triggers its autoactivation via C1r, the C-reactive protein, CRP, activates the C1 complex by binding to C1q
KM: kinetic interaction anaylsis of the C1 complex and regulatory proteins, e.g. the C-reactive protein, overview
Localisation: extracellular (as C1 complex, i.e. C1s-C1r-C1r-C1s tetramer)
Source tissue: plasma
Renaturation: reconstitution of the C1 complex using purified C1q, C1r and C1s in the presence of C1-INH, interaction with C-reactive protein CRP, overview

Kardos, J.; Harmat, V.; Pallo, A.; Barabas, O.; Szilagyi, K.; Graf, L.; Naray-Szabo, G.; Goto, Y.; Zavodszky, P.; Gal, P. Revisiting the mechanism of the autoactivation of the complement protease C1r in the C1 complex: structure of the active catalytic region of C1r (2008), Mol. Immunol., 45, 1752-1760.
Organisms: Homo sapiens
Protein: C1R (P00736)
Natural substrates and products: complement component C1s + H2O -> activated complement component C1s + ? (the enzyme is part of the Ca2+-dependent tetramer C1s-C1r-C1r-C1s, termed as C1 complex, which is associated with the recognition molecule C1q, autoactivation of C1r, which then activates proenzyme C1s through cleavage at an Arg-Ile bond in the serine domain, C1r is active in the classical pathway of the complement system)
Substrates and products: complement component C1s + H2O -> activated complement component C1s + ? (C1r cleaves proenzyme C1s at an Arg-Ile bond in the serine domain, enzyme-product binding structure, overview)
Post-translational modification: proteolytic modification (autoactivation of C1r as part of the C1 complex, modeling, overview)
pH optimum: 8 (assay at)
Crystal structure: purified recombinant isolated active catalytic region forming a dimer in a head-to-tail fashion, complex of enzyme and product, hanging drop vapour diffusion method, 15°C, mixing of 0.008 ml protein solution, containing 0.2 mg/ml protein, 20 mM Tris-HCl, pH 7.4, and 130 mM NaC, with 0.008 ml reservoir solution containing 14% w/v PEG 6000, 0.2 M NaCl, 10% v/v glycerol, and 0.1 M Tris-HCl, pH 7.4, cryoprotection of crystals in 20% glycerol, X-ray diffraction structure determination and analysis at 2.6 A resolution, molecular replacement
Cloning: expression of the isolated active catalytic region, containing the C-terminal serine protease domain, and two preceding complement control protein modules, of C1r in Escherichia coli strain BL21(DE3)
Purification: recombinant active catalytic region of C1r from Escherichia coli strain BL21(DE3) by ion exchange chromatography and gel filtration
Names used: C1r

Gaultier, A.; Arandjelovic, S.; Niessen, S.; Overton, C.D.; Linton, M.F.; Fazio, S.; Campana, W.M.; Cravatt, B.F.; Gonias, S.L. Regulation of tumor necrosis factor receptor-1 and the IKK-NF-kappaB pathway by LDL receptor-related protein explains the antiinflammatory activity of this receptor (2008), Blood, 111, 5316-5325.
Organisms: Mus musculus
Activators (+): regulation of C1r by low-density lipoprotein receptor-related protein 1
Inhibitors (-): specific c-Jun amino-terminal kinase inhibitor and the MEK-1 inhibitor PD98059 do not regulate C1r mRNA expression, whereas JSH-23, which inhibits nuclear translocation of NF-kappaB decreases C1r expression selectively in MEF-2 cells
Source tissue: MEF cell (MEF-2 cell, low-density lipoprotein receptor-related protein 1-deficient macrophages show increased expression of C1r); PEA-10 cell and B-41 cell; RAW-264.7 cell (C1r mRNA expression is significantly increased in RAW 264.7 cells in which low-density lipoprotein receptorrelated protein 1 is silenced)
Molecular weight: 90000 Da (immunoblot analysis, in PEA-10 and B-41 cells, single-chain form, which is the zymogen)
Names used: C1r

Goesswein, T.; Kocot, A.; Emmert, G.; Kreuz, W.; Martinez-Saguer, I.; Aygoeren-Puersuen, E.; Rusicke, E.; Bork, K.; Oldenburg, J.; Mueller, C.R. Mutational spectrum of the C1INH (SERPING1) gene in patients with hereditary angioedema (2008), Cytogenet. Genome Res., 121, 181-188.
Organisms: Homo sapiens
Inhibitors (-): C1INH (sole inhibitor of the activated proteases C1r and C1s. Hereditary angioedema results from functional deficiency of the C1 inhibitor (C1INH) protein, which plays a key role in the classical pathway of complement activation)
Source tissue: liver
Names used: C1r

Geach, T.J.; Dale, L. Molecular determinants of Xolloid action in vivo (2008), J. Biol. Chem., 283, 27057-27063.
Organisms: Xenopus laevis
Substrates and products: chordin + H2O -> ? (C-terminal domains CUB1 and CUB2 are required for the ventralizing activity of Xld and for its ability to cleave chordin)
Source tissue: embryo
Cloning: Xld is overexpressed in Xenopus embryos
Names used: CUB (complement C1r/C1s-sea urchin epidermal growth factor-BMP1); Xld; xolloid

Davis, A.E.; Mejia, P.; Lu, F. Biological activities of C1 inhibitor (2008), Mol. Immunol., 45, 4057-4063.
Organisms: Homo sapiens
Inhibitors (-): C1 inhibitor (during complex formation, C1 inhibitor dissociates C1r and C1s from the activated C1 macromolecule, a process that is determined primarily by the interaction with C1r)
Application: medicine (anti-inflammatory functions are exerted via inhibition of complement system proteases (C1r, C1s, MASP2) and the plasma kallikrein-kinin system proteases)
Names used: C1r

Lang, A.; Szilagyi, K.; Major, B.; Gal, P.; Zavodszky, P.; Perczel, A. Intermodule cooperativity in the structure and dynamics of consecutive complement control modules in human C1r: structural biology (2010), FEBS J., 277, 3986-3998.
Organisms: Homo sapiens
Cloning: expression of complement control protein module 2 (I356-V433), complement control protein module 1 - complement control protein module 2 (I289-V433), CUB2 - complement control protein module 1 (Q173-D358) and CUB2 - complement control protein module 1 - complement control protein module 2 (Q173-V433)
Purification: solubilization of inclusion-bodies
Names used: C1r

Lang, A.; Major, B.; Szilagyi, K.; Gaspari, Z.; Gal, P.; Zavodszky, P.; Perczel, A. Interaction between separated consecutive complement control modules of human C1r: implications for dimerization of the full-length protease (2010), FEBS Lett., 584, 4565-4569.
Organisms: Homo sapiens
Cloning: expression of modules: Q173-D358 (CUB2-complement control protein 1) and I356-V433 (complement control protein 2)
Names used: C1r serine protease

Major, B.; Kardos, J.; Kekesi, K.A.; Lorincz, Z.; Zavodszky, P.; Gal, P. Calcium-dependent conformational flexibility of a CUB domain controls activation of the complement serine protease C1r (2010), J. Biol. Chem., 285, 11863-11869.
Organisms: Homo sapiens
Cloning: CUB2-complement control protein 1 module expressed in Escherichia coli BL21(DE3) pLysS
Purification: from inclusion bodies, ion exchange chromatography (Q-Sepharose), gel filtration
Names used: serine protease C1r

Brier, S.; Pflieger, D.; Le Mignon, M.; Bally, I.; Gaboriaud, C.; Arlaud, G.J.; Daniel, R. Mapping surface accessibility of the C1r/C1s tetramer by chemical modification and mass spectrometry provides new insights into assembly of the human C1 complex (2010), J. Biol. Chem., 285, 32251-32263.
Organisms: Homo sapiens
Source tissue: blood plasma
Subunits: heteropentamer (C1q, 2 * C1s, 2 * C1r)
Molecular weight: 790000 Da
Purification: from human plasma
Names used: C1r

Valck, C.; Ramirez, G.; Lopez, N.; Ribeiro, C.H.; Maldonado, I.; Sanchez, G.; Ferreira, V.P.; Schwaeble, W.; Ferreira, A. Molecular mechanisms involved in the inactivation of the first component of human complement by Trypanosoma cruzi calreticulin (2010), Mol. Immunol., 47, 1516-1521.
Organisms: Homo sapiens
Inhibitors (-): calreticulin (prevents C1 formation)
Purification: commercial preparation
Names used: C1r

Kaplan, A.P.; Ghebrehiwet, B. The plasma bradykinin-forming pathways and its interrelationships with complement (2010), Mol. Immunol., 47, 2161-2169.
Organisms: Homo sapiens
Inhibitors (-): C1 inhibitor
Names used: C1r factor XII fragment can activate C1r subcomponent of C1

Wijeyewickrema, L.C.; Yongqing, T.; Tran, T.P.; Thompson, P.E.; Viljoen, J.E.; Coetzer, T.H.; Duncan, R.C.; Kass, I.; Buckle, A.M.; Pike, R.N. Molecular determinants of the substrate specificity of the complement-initiating protease, C1r (2013), J. Biol. Chem., 288, 15571-15580.
Organisms: Homo sapiens
Protein: C1R (P00736)
Natural substrates and products: zymogen C1s + H2O -> active C1s protease + ?
Substrates and products: MASP-3 K448Q zymogen + H2O -> active MASP-3 protein + ? (poor activity with the wild-type MASP-3); the residues found in the activation loop of the zymogens capable of being activated by enzyme C1r play a major role in recognition of the active site of enzyme C1r; zymogen C1s + H2O -> active C1s protease + ? (the enzyme is active with the substrate fragment consisting of complement control protein domains, CCP1 and CCP2, plus serine protease domain of wild-type and mutant Q462N, Q462G, I464A, and Q462N/I464A forms of C1s, mutant Q462N/I464A substrate gives very low activity)
KM: kinetics of activation of C1s and MASP-3 mutants, overview; 0.000022 mM for zymogen C1s (pH 7.4, 37°C, substrate is a fragment consisting of complement control protein domains, CCP1 and CCP2, plus serine); 0.000062 mM for MASP-3 K448Q zymogen (pH 7.4, 37°C)
kcat: 0.0021 s-1 for MASP-3 K448Q zymogen (pH 7.4, 37°C); 0.0645 s-1 for zymogen C1s (pH 7.4, 37°C, substrate is a fragment consisting of complement control protein domains, CCP1 and CCP2, plus serine)
kcat/KM: 340 mM-1 s-1 for MASP-3 K448Q zymogen (pH 7.4, 37°C); 2900 mM-1 s-1 for zymogen C1s (pH 7.4, 37°C, substrate is a fragment consisting of complement control protein domains, CCP1 and CCP2, plus serine)
Function: metabolism (C1r and C1s pro-enzymes form a heterotetrameric structure that associates with the recognition molecule, C1q, in the C1 complex); subsite profiling of human C1r using a phage display library with a fixed P1 arginine, specificity determinants, overview. Gln and Ile residues at P2 and P1', respectively, are important for cleavage of phage displayed substrates, the enzyme displays considerable specificity at every position apart from P4, P3', and P4'
Localisation: extracellular
Source tissue: blood plasma
Subunits: C1r and C1s pro-enzymes form a heterotetrameric structure that associates with the recognition molecule, C1q, in the C1 complex
Names used: C1r; complement subcomponent 1r

Venkatraman Girija, U.; Gingras, A.R.; Marshall, J.E.; Panchal, R.; Sheikh, M.A.; Gal, P.; Schwaeble, W.J.; Mitchell, D.A.; Moody, P.C.; Wallis, R. Structural basis of the C1q/C1s interaction and its central role in assembly of the C1 complex of complement activation (2013), Proc. Natl. Acad. Sci. USA, 110, 13916-13920.
Organisms: Homo sapiens
Protein: C1R (P00736)
Natural substrates and products: zymogen C1s + H2O -> active protease C1s + ?
Substrates and products: the enzyme recognizes the a short collagen-like peptide containing the sequence Hyp-Gly-Lys-Leu-Gly-Pro
Function: evolution (binding residues are conserved in the CUB1 domains of C1r, MASP-1/-3, and MASP-2, indicating that the interaction mechanism is conserved in initiating complexes of the lectin and classical pathways); the large multicomponent assembly C1 complex is composed of a recognition subcomponent, C1q (460 kDa), and two serine protease subcomponents, C1r (90 kDa) and C1s (80 kDa) in a 1:2:2 ratio, with an overall molecular mass of about790 kDa. C1r is a modular protease with two N-terminal complement C1r/C1s, Uegf and bone morphogenetic protein-1(CUB) domains, separated by an epidermal growth factor (EGF)-ike domain, followed by two complement control modules (CCP) and a C-terminal serine protease (SP) domain; physiological function (the large multicomponent assembly C1 complex, binds to immune complexes, protein modulators (e.g., C-reactive protein), and polyanionic structures on pathogens to initiate complement activation. Binding to pathogens induces a conformational change that drives activation of the zymogen proteases in stepwise fashion: C1r first autoactivates, then activates C1s. C1s subsequently cleaves substrates C4 and C4b-bound C2, to form the C3 convertase (C4b2a), the downstream component of the reaction cascade)
Cloning: recombinant expression of full-length C1r protease and the CUB1-EGF-CUB2 fragment with low yield
Names used: proteases C1r